[L-4-(L-arginin-2-N-yl)aspartate](n) (cpd43403) in ModelSEED biochemistry

Consumed in:
- H2O + [L-4-(L-arginin-2-N-yl)aspartate](n) <=> L-Asp(4-L-Arg) + [L-4-(L-arginin-2-N-yl)aspartate](n-1) (rxn48790)
- ATP + L-Aspartate + [L-4-(L-arginin-2-N-yl)aspartate](n) <=> ADP + Phosphate + H+ + [L-4-(L-arginin-2-N-yl)aspartate](n)-L-aspartate (rxn48822)